Reaction: geranylgeranyl-diphosphate diphosphate-lyase [(R)-nephthenol-forming]
KEGG reaction R10897

## Equation
Geranylgeranyl diphosphate + H2O <=> (R)-Nephthenol + Diphosphate

## Compounds
H2O (C00001, H2O)
Diphosphate (C00013, H4P2O7)
Geranylgeranyl diphosphate (C00353, C20H36O7P2)
(R)-Nephthenol (C20923, C20H34O)

## Substrate-product pairs
Geranylgeranyl diphosphate / (R)-Nephthenol (RC03300)

## Enzymes
nephthenol synthase (EC 4.2.3.149)

## Cross-references
RHEA: 42995
